Fatty acid biosynthesis in Porphyra purpurea (Red seaweed) (Ulva purpurea)

Class: Lipid metabolism

Member: Biotin carboxyl carrier protein of acetyl-CoA carboxylase, gene accB, UniProt P51283
  Location: Plastid, chloroplast
  Function: This protein is a component of the acetyl coenzyme A carboxylase complex; first, biotin carboxylase catalyzes the carboxylation of the carrier protein and then the transcarboxylase transfers the carboxyl group to form malonyl-CoA.
Member: Acyl carrier protein, gene acpP, UniProt P51280
  Location: Plastid, chloroplast
  Function: Carrier of the growing fatty acid chain in fatty acid biosynthesis.
  Evidence for the pathway: by sequence model
Member: Beta-ketoacyl-[acyl-carrier-protein] synthase III, gene fabH, UniProt P51196, EC 2.3.1.180
  malonyl-[ACP] + acetyl-CoA + H(+) = 3-oxobutanoyl-[ACP] + CO2 + CoA [RHEA:12080]
  Location: Plastid, chloroplast
  Evidence for the pathway: by sequence model
